Protein: Vps35 (VPS35 retromer complex component)
Species: Mus musculus
Database: PhosphoSitePlus regulatory sites
Protein type: Vesicle
UniProt: Q9EQH3

Modified sites with a known effect (2):
- S7 phosphorylation: _MPTTQQsPQDEQEK | function: molecular association, regulation | process: signaling pathway regulation | other binding: Other (disrupted) | note: Mutation of S7 to alanine inhibited the insulin-stimulated dissociation of VPS35 from low-density microsomal membranes, and inhibited the insulin-stimulated decrease in GLUT4 expression | PMID 24240093
- S671 phosphorylation: PDQGRAVsTCAHLFW | function: molecular association, regulation | protein binding: ITGB3 (induced) | PMID 37950040
